NAD(+) biosynthesis in Escherichia coli (strain K12 / DH10B)

Class: Cofactor biosynthesis

Sub-pathway: NAD(+) from deamido-NAD(+) (ammonia route)
Step 1 of 1: NH(3)-dependent NAD(+) synthetase, gene nadE (ECDH10B_1878), UniProt B1XGK1, EC 6.3.1.5
  deamido-NAD(+) + NH4(+) + ATP = AMP + diphosphate + NAD(+) + H(+) [RHEA:21188]
  Evidence for the pathway: by sequence model

Sub-pathway: nicotinate D-ribonucleotide from nicotinate
Step 1 of 1: Nicotinate phosphoribosyltransferase, gene pncB (ECDH10B_1001), UniProt B1X8N5, EC 6.3.4.21
  5-phospho-alpha-D-ribose 1-diphosphate + nicotinate + ATP + H2O = nicotinate beta-D-ribonucleotide + ADP + phosphate + diphosphate [RHEA:36163]
  Function: Catalyzes the synthesis of beta-nicotinate D-ribonucleotide from nicotinate and 5-phospho-D-ribose 1-phosphate at the expense of ATP.
  Evidence for the pathway: by sequence model

Sub-pathway: quinolinate from iminoaspartate
Step 1 of 1: Quinolinate synthase, gene nadA (ECDH10B_0817), UniProt B1X6S4, EC 2.5.1.72
  iminosuccinate + dihydroxyacetone phosphate => quinolinate + phosphate + 2 H2O + H(+) [RHEA:25888]
  Cofactors: [4Fe-4S] cluster
  Location: Cytoplasm
  Evidence for the pathway: by sequence model
